Reaction catalysed:
- (R)-carnitine + ATP + CoA = (R)-carnitinyl-CoA + AMP + diphosphate
Rhea reactions: (R)-carnitine + ATP + CoA = (R)-carnitinyl-CoA + AMP + diphosphate (RHEA:28514); crotonobetaine + ATP + CoA = crotonobetainyl-CoA + AMP + diphosphate (RHEA:30079); 4-(trimethylamino)butanoate + ATP + CoA = 4-(trimethylamino)butanoyl-CoA + AMP + diphosphate (RHEA:55960)
Pathways recorded on its proteins:
- Amine and polyamine metabolism; carnitine metabolism (43)

Swiss-Prot proteins (43 in 43 organisms):
- Citrobacter koseri (strain ATCC BAA-895 / CDC 4225-83 / SGSC4696): caiC (A8ALR6)
- Escherichia coli (strain 55989 / EAEC): caiC (B7L4G0)
- Escherichia coli (strain ATCC 8739 / DSM 1576 / NBRC 3972 / NCIMB 8545 / WDCM 00012 / Crooks): caiC (B1IRD9)
- Escherichia coli (strain K12 / DH10B): caiC (B1XBG2)
- Escherichia coli (strain K12 / MC4100 / BW2952): caiC (C4ZPW3)
- Escherichia coli (strain K12): caiC (P31552)
- Escherichia coli (strain SE11): caiC (B6HYY8)
- Escherichia coli (strain SMS-3-5 / SECEC): caiC (B1LFX0)
- Escherichia coli (strain UTI89 / UPEC): caiC (Q1RGG1)
- Escherichia coli O127:H6 (strain E2348/69 / EPEC): caiC (B7UI83)
- Escherichia coli O139:H28 (strain E24377A / ETEC): caiC (A7ZHC8)
- Escherichia coli O157:H7: caiC (Q8XA34)
- Escherichia coli O157:H7 (strain EC4115 / EHEC): caiC (B5YYD1)
- Escherichia coli O17:K52:H18 (strain UMN026 / ExPEC): caiC (B7N7R2)
- Escherichia coli O1:K1 / APEC: caiC (A1A787)
- Escherichia coli O45:K1 (strain S88 / ExPEC): caiC (B7MAG0)
- Escherichia coli O6:H1 (strain CFT073 / ATCC 700928 / UPEC): caiC (Q8FLA5)
- Escherichia coli O6:K15:H31 (strain 536 / UPEC): caiC (Q0TLV2)
- Escherichia coli O7:K1 (strain IAI39 / ExPEC): caiC (B7NHE1)
- Escherichia coli O8 (strain IAI1): caiC (B7M0D4)
- Escherichia coli O81 (strain ED1a): caiC (B7MNP4)
- Escherichia coli O9:H4 (strain HS): caiC (A7ZVY7)
- Escherichia fergusonii (strain ATCC 35469 / DSM 13698 / CCUG 18766 / IAM 14443 / JCM 21226 / LMG 7866 / NBRC 102419 / NCTC 12128 / CDC 0568-73): caiC (B7LWM8)
- Proteus mirabilis (strain HI4320): caiC (B4EY25)
- Proteus sp. (strain LE138): caiC (Q8GB18)
- Salmonella agona (strain SL483): caiC (B5F750)
- Salmonella arizonae (strain ATCC BAA-731 / CDC346-86 / RSK2980): caiC (A9MQH7)
- Salmonella choleraesuis (strain SC-B67): caiC (Q57TJ0)
- Salmonella dublin (strain CT_02021853): caiC (B5FHG5)
- Salmonella enteritidis PT4 (strain P125109): caiC (B5R1R0)
- Salmonella heidelberg (strain SL476): caiC (B4TIH0)
- Salmonella newport (strain SL254): caiC (B4T6J6)
- Salmonella paratyphi A (strain AKU_12601): caiC (B5BL55)
- Salmonella paratyphi A (strain ATCC 9150 / SARB42): caiC (Q5PIL0)
- Salmonella paratyphi B (strain ATCC BAA-1250 / SPB7): caiC (A9MYJ6)
- Salmonella paratyphi C (strain RKS4594): caiC (C0Q4L3)
- Salmonella schwarzengrund (strain CVM19633): caiC (B4TWR4)
- Salmonella typhi: caiC (Q8Z9L4)
- Salmonella typhimurium (strain LT2 / SGSC1412 / ATCC 700720): caiC (Q8ZRX4)
- Shigella dysenteriae serotype 1 (strain Sd197): caiC (Q32K60)
- Shigella flexneri: caiC (Q83MG9)
- Shigella flexneri serotype 5b (strain 8401): caiC (Q0T8F7)
- Shigella sonnei (strain Ss046): caiC (Q3Z5X2)

This is EC 6.2.1.48, carnitine--CoA ligase.
Class: Ligases (EC 6.-.-.-) > Forming carbon-sulfur bonds (EC 6.2.-.-) > Acid--thiol ligases (EC 6.2.1.-)
Comments:
- The enzyme, originally characterized from the bacterium Escherichia coli, can catalyze the transfer of CoA to L-carnitine, crotonobetaine and gamma-butyrobetaine.
- In vitro the enzyme also exhibits the activity of EC 2.8.3.21.
